ATP7B
Organism: Homo sapiens

Complexes listed under this subunit:
- ATP7B x2 [PDB; PDB:6a72, PDB:6a71]